Organism: Bos taurus (Bovine)

Member: 3 beta-hydroxysteroid dehydrogenase/Delta 5-->4-isomerase, gene HSD3B, UniProt P14893, EC 1.1.1.145, 5.3.3.1
  a 3beta-hydroxy-Delta(5)-steroid + NAD(+) = a 3-oxo-Delta(5)-steroid + NADH + H(+) [RHEA:24076]
  a 3-oxo-Delta(5)-steroid = a 3-oxo-Delta(4)-steroid [RHEA:14709]
  Location: Endoplasmic reticulum membrane; Single-pass membrane protein. Mitochondrion membrane; Single-pass membrane protein

Pathway: steroid biosynthesis (lipid metabolism) in Bos taurus (Bovine).
